Compound: beta-Zearalenol
KEGG compound C14751
Also called: beta-trans-Zearalenol

## Properties
  Formula: C18H24O5
  Exact mass: 320.1624
  Mol weight: 320.38

## Classification
  Lipids > PK  Polyketides > PK04 Macrolides and lactone polyketides
  Natural toxins > Fungal toxins > Mycotoxins > Others

## Cross-references
  CAS: 71030-11-0
  PubChem: 17395749
  ChEBI: 35072
  PDB-CCD: ZHB[PDBj]
  J-GLOBAL: J126.258K
